N-phenyl-4-chlorobenzamide Pathway Map (EAWAG-BBD)

This pathway was contributed by Debora Käser, Eawag.

In laboratory batch experiments with activated sludge from a membrane bioreactor, the main transformation product observed was the enzymatic hydrolysis of the amide functional group ( Helbling et al., 2010).

The following is a text-format N-phenyl-4-chlorobenzamide map. Mixed bacterial cultures from activated sludge treatment can initiate the pathway. Follow the links for more information on compounds or reactions. This map is also available in graphic (3k) format.
                N-phenyl-4-chlorobenzamide
Aerobic mixed culture
from activated sludge treatment
|
| N-phenyl-4-chlorobenzamide
| hydrolase
|
v
4-Chlorobenzoate